Kinetic measurements of one enzymatic reaction
Enterococcus faecalis: NADH peroxidase (EC 1.11.1.1), npr (P37062). Source: Quinone reductase reaction catalyzed by Streptococcus faecalis NADH peroxidase (PMID 7756294).
  forward direction; rate law Michaelis-Menten; pH 7.5, 25 °C; Km(2-Hydroxy-1,4-naphthoquinone) 0.0001 ± 2e-05 M, kcat 0.29 ± 0.03 s^-1, kcat/Km(2-Hydroxy-1,4-naphthoquinone) 2300 ± 300 M^-1 s^-1

Reaction: NADH + H+ + 2-Hydroxy-1,4-naphthoquinone <-> NAD+ + 2-Hydroxy-hydronaphthoquinone (SABIO-RK)
MetaNetX Reaction: MNXR130308